Automatic matches of the figure's words to Homo sapiens gene names (unchecked): SACK1A, MST1, SAV1, APC, GSK3B, CTNNB1, CCND1

Caption: A proposed model to illustrate the role of FAM83A in the Wnt and Hippo signaling pathways. GSK3β phosphorylates β-catenin and results in the degradation of β-catenin, which inhibits the activity of the Wnt signaling pathway. FAM83A can inhibit GSK3β activity and increase the level of active unphosphorylated β-catenin; active β-catenin then transports into the nucleus and activates the Wnt signaling pathway. Meanwhile, similar to β-catenin, FAM83A may also inhibit the phosphorylation and degradation of YAP, which is induced by the Hippo signaling pathway and enhance the activity of YAP through repressing GSK3β. In addition, FAM83A could downregulate the upstream MST to inhibit the activation of the Hippo signaling pathway. Figures were produced using Servier Medical Art (https://smart.servier.com).
Paper: FAM83A Promotes Lung Cancer Progression by Regulating the Wnt and Hippo Signaling Pathways and Indicates Poor Prognosis. Yi-Wen Zheng, et al. Front Oncol. 2020;10:180. PMC7066079, F7
Pathway figure: Proposed model to illustrate the role of FAM83A in the Wnt and Hippo signaling pathways
